Pyruvate Metabolism

Organism: Mycoplasma genitalium G37
Source: MgenCyc 16.0

Reaction steps:
1. Acetyl phosphate [c] + ADP [c] <=> acetate [c] + ATP [c] (EC 2.7.2.1; AckA)
   enzyme: acetate kinase, encoded by acetate kinase (MG_357); located in c
2. hydrogen ion [c] + nicotinamide adenine dinucleotide, reduced [c] + pyruvate [c] <=> D-lactate [c] + nicotinamide adenine dinucleotide, oxidized [c] (EC 1.1.1.28; LdhA)
   enzyme: D-lactate dehydrogenase, encoded by L-lactate dehydrogenase/malate dehydrogenase (MG_460); located in c
3. Acetyl-CoA [c] + phosphate [c] <=> Acetyl phosphate [c] + coenzyme A [c] (EC 2.3.1.8; Pta)
   enzyme: phosphotransacetylase, encoded by phosphate acetyltransferase (MG_299); located in c

Genes (3): acetate kinase, L-lactate dehydrogenase/malate dehydrogenase, phosphate acetyltransferase

Identifier: PYRUVATE_METABOLISM
Pathway class: Pathway
